Left side:
- 16-methylheptadecanoyl-CoA [16-methylheptadecanoyl-CoA(4−)]: CHEBI:231998; formula C39H66N7O17P3S, charge -4; SMILES CC(C)CCCCCCCCCCCCCCC(=O)SCCNC(=O)CCNC(=O)[C@H](O)C(C)(C)COP(=O)([O-])OP(=O)([O-])OC[C@H]1O[C@@H](n2cnc3c(N)ncnc32)[C@H](O)[C@@H]1OP(=O)([O-])[O-]
- 2 x NADPH [NADPH(4−)]: CHEBI:57783; formula C21H26N7O17P3, charge -4; SMILES NC(=O)C1=CN([C@@H]2O[C@H](COP(=O)([O-])OP(=O)([O-])OC[C@H]3O[C@@H](n4cnc5c(N)ncnc54)[C@H](OP(=O)([O-])[O-])[C@@H]3O)[C@@H](O)[C@H]2O)C=CC1
- 2 x H(+) [hydron]: CHEBI:15378; formula H, charge 1; SMILES [H+]
Right side:
- 16-methylheptadecan-1-ol: CHEBI:84911; formula C18H38O, charge 0; SMILES CC(C)CCCCCCCCCCCCCCCO
- CoA [coenzyme A(4−)]: CHEBI:57287; formula C21H32N7O16P3S, charge -4; SMILES CC(C)(COP(=O)([O-])OP(=O)([O-])OC[C@H]1O[C@@H](n2cnc3c(N)ncnc32)[C@H](O)[C@@H]1OP(=O)([O-])[O-])[C@@H](O)C(=O)NCCC(=O)NCCS
- 2 x NADP(+) [NADP(3−)]: CHEBI:58349; formula C21H25N7O17P3, charge -3; SMILES NC(=O)c1ccc[n+]([C@@H]2O[C@H](COP(=O)([O-])OP(=O)([O-])OC[C@H]3O[C@@H](n4cnc5c(N)ncnc54)[C@H](OP(=O)([O-])[O-])[C@@H]3O)[C@@H](O)[C@H]2O)c1
Reaction SMILES (left to right): CC(C)CCCCCCCCCCCCCCC(=O)SCCNC(=O)CCNC(=O)[C@H](O)C(C)(C)COP(=O)([O-])OP(=O)([O-])OC[C@H]1O[C@@H](N2C=NC3=C2N=CN=C3N)[C@H](O)[C@@H]1OP(=O)([O-])[O-].NC(=O)C1=CN([C@@H]2O[C@H](COP(=O)([O-])OP(=O)([O-])OC[C@H]3O[C@@H](N4C=NC5=C4N=CN=C5N)[C@H](OP(=O)([O-])[O-])[C@@H]3O)[C@@H](O)[C@H]2O)C=CC1.NC(=O)C1=CN([C@@H]2O[C@H](COP(=O)([O-])OP(=O)([O-])OC[C@H]3O[C@@H](N4C=NC5=C4N=CN=C5N)[C@H](OP(=O)([O-])[O-])[C@@H]3O)[C@@H](O)[C@H]2O)C=CC1.[H+].[H+]>>CC(C)CCCCCCCCCCCCCCCO.NC(=O)C1=CC=C[N+]([C@@H]2O[C@H](COP(=O)([O-])OP(=O)([O-])OC[C@H]3O[C@@H](N4C=NC5=C4N=CN=C5N)[C@H](OP(=O)([O-])[O-])[C@@H]3O)[C@@H](O)[C@H]2O)=C1.NC(=O)C1=CC=C[N+]([C@@H]2O[C@H](COP(=O)([O-])OP(=O)([O-])OC[C@H]3O[C@@H](N4C=NC5=C4N=CN=C5N)[C@H](OP(=O)([O-])[O-])[C@@H]3O)[C@@H](O)[C@H]2O)=C1.CC(C)(COP(=O)([O-])OP(=O)([O-])OC[C@H]1O[C@@H](N2C=NC3=C2N=CN=C3N)[C@H](O)[C@@H]1OP(=O)([O-])[O-])[C@@H](O)C(=O)NCCC(=O)NCCS
Status: approved, chemically balanced.

Enzymes curated in Swiss-Prot (6 proteins, 6 organisms):
- Homo sapiens (Human): FAR1, Fatty acyl-CoA reductase 1 (Q8WVX9; physiological direction left-to-right; experimental; PMID:35238077)
- Gallus gallus (Chicken): FAR1, Fatty acyl-CoA reductase 1 (Q5ZM72; physiological direction left-to-right; by similarity)
- Mus musculus (Mouse): Far1, Fatty acyl-CoA reductase 1 (Q922J9; physiological direction left-to-right; by similarity)
- Pongo abelii (Sumatran orangutan) (Pongo pygmaeus abelii): FAR1, Fatty acyl-CoA reductase 1 (Q5R834; physiological direction left-to-right; by similarity)
- Rattus norvegicus (Rat): Far1, Fatty acyl-CoA reductase 1 (Q66H50; physiological direction left-to-right; by similarity)
- Xenopus laevis (African clawed frog): far1, Fatty acyl-CoA reductase 1 (Q7ZXF5; physiological direction left-to-right; by similarity)

Literature: PMID:35238077

These participants make up RHEA:81763: 16-methylheptadecanoyl-CoA + 2 NADPH + 2 H(+) = 16-methylheptadecan-1-ol + 2 NADP(+) + CoA
Gene Ontology function: GO:0102965 alcohol-forming long-chain fatty acyl-CoA reductase (NADP+) activity
Specific form of: a long-chain fatty acyl-CoA + 2 NADPH + 2 H(+) = a long-chain primary fatty alcohol + 2 NADP(+) + CoA (RHEA:52716)
